Reaction: H2O + 2-Hydroxy-5-methyl-6-oxo-2,4-dienoate <-> Formate + 2-Hydroxy-2,4-hexadienoate (SABIO-RK)

Burkholderia xenovorans: 2,6-dioxo-6-phenylhexa-3-enoate hydrolase (EC 3.7.1.8).
  - H2O + 2-Hydroxy-5-methyl-6-oxo-2,4-dienoate => 2-Hydroxy-2,4-hexadienoate + Formate; rate law Michaelis-Menten; recombinant; pH 7.5, 24.9 °C; kcat/Km(2-Hydroxy-5-methyl-6-oxo-2,4-dienoate) 54 ± 4 M^-1 s^-1, Km(2-Hydroxy-5-methyl-6-oxo-2,4-dienoate) 0.00031 ± 4e-08 M, concentration(2-Hydroxy-5-methyl-6-oxo-2,4-dienoate) 1e-05 M, kcat 0.017 ± 0.001 s^-1
Pseudomonas putida: Carboxylic ester hydrolases (EC 3.1.1), todF (P23133). Source: Purification and Preliminary Characterization of a Serine Hydrolase Involved in the Microbial Degradation of Polychlorinated Biphenyls (PMID 9722515).
  - H2O + 2-Hydroxy-5-methyl-6-oxo-2,4-dienoate => 2-Hydroxy-2,4-hexadienoate + Formate; rate law Michaelis-Menten; recombinant; pH 7.5, 24.9 °C; Km(2-Hydroxy-5-methyl-6-oxo-2,4-dienoate) 6.4e-05 ± 2e-06 M, concentration(2-Hydroxy-5-methyl-6-oxo-2,4-dienoate) 1e-05 M, kcat/Km(2-Hydroxy-5-methyl-6-oxo-2,4-dienoate) 3e+04 ± 800 M^-1 s^-1, kcat 2.1 ± 0.03 s^-1